Farnesyl cysteine C-terminal methyltransferase

Organism: Arabidopsis thaliana

Subunits:
Protein-S-isoprenylcysteine O-methyltransferase A (ICMTA, UniProt Q9FMW9), EC 2.1.1.100. Catalyzes the post-translational methylation of isoprenylated C-terminal cysteine residues, resulting in the modulation of the function of prenylated proteins. Involved in negative regulation of abscisic acid signaling. Carboxyl methylation is a reversible and potentially regulated step in the post-translational modification of prenylated proteins.
Protein-S-isoprenylcysteine O-methyltransferase B (ICMTB, UniProt Q93W54), EC 2.1.1.100. Catalyzes the post-translational methylation of isoprenylated C-terminal cysteine residues, resulting in the modulation of the function of prenylated proteins. Involved in negative regulation of abscisic acid signaling. Carboxyl methylation is a reversible and potentially regulated step in the post-translational modification of prenylated proteins.

Reactions catalysed:
S-Adenosylmethionine + Protein C-terminal S-farnesyl-L-cysteine => S-Adenosylhomocysteine + Protein C-terminal S-farnesyl-L-cysteine methyl ester